Schematic model of RIP1-mediated regulation of the PI3K-Akt pathway
The receptor interacting protein 1 mediates a link between NFκB and PI3-kinase signaling. Sandili S. Chauncey, et al. Cell Cycle. ;8(17):2671-2672. PMC4820338, F1

A schematic model of RIP1-mediated regulation of the PI3K-Akt pathway. RIP1 downregulates both PTEN and mTOR, thus inhibiting both major negative regulators of this pathway resulting in increased PI3K-Akt activation.

Automatic matches of the figure's words to Homo sapiens gene names (unchecked): PTEN, IRS1, TSC2, TSC1, RHEB, MTOR
